# MAFG (MAF bZIP transcription factor G)

Organism: Homo sapiens
Source: CollecTRI2
Regulator class: DNA-binding transcription factor
Content: signed links from curated resources and from text mining of abstracts (ExTRI2); counts in brackets are statements of an increase or a decrease

Activated targets (15):
- AHSP (alpha hemoglobin stabilizing protein): ExTRI2; PMID 35092867
- AKR1C3 (aldo-keto reductase family 1 member C3): ExTRI2; PMID 35773412
- CD274 (CD274 molecule): ExTRI2 (4 up, 0 down); PMID 37985752
- DDIT3 (DNA damage inducible transcript 3): GOA
- EPHA5 (EPH receptor A5): ExTRI2; PMID 36092713
- EPO (erythropoietin): ExTRI2; PMID 18538669
- FTH1 (ferritin heavy chain 1): ExTRI2; PMID 26403645
- HIF1A (hypoxia inducible factor 1 subunit alpha): ExTRI2; PMID 18538669
- HMOX1 (heme oxygenase 1): ExTRI2, NTNU Curated (2 up, 0 down); PMID 12453873, 26403645
- MAT2A (methionine adenosyltransferase 2A): ExTRI2; PMID 21406062, 32371093
- MTOR (mechanistic target of rapamycin kinase): ExTRI2; PMID 32005828
- NANOG (Nanog homeobox): ExTRI2; PMID 37614365
- NQO1 (NAD(P)H quinone dehydrogenase 1): ExTRI2, HTRI, TRRUST, GOA, GEREDB, DoRothEA_A (3 up, 3 down); PMID 11013233, 15574414, 16135796, 12149651
- PGF (placental growth factor): ExTRI2; PMID 31408727
- SOX2 (SRY-box transcription factor 2): ExTRI2; PMID 37614365

Repressed targets (5):
- PXDN (peroxidasin): ExTRI2; PMID 36092713
- NOTCH1 (notch receptor 1): ExTRI2; PMID 20813153
- MLH1 (mutL homolog 1): ExTRI2, TRRUST (0 up, 2 down); PMID 25219500
- PHB1 (prohibitin 1): ExTRI2; PMID 27981602
- NFE2L1 (NFE2 like bZIP transcription factor 1): ExTRI2, GEREDB (0 up, 2 down); PMID 9421508

Targets with no sign in the literature, given a positive sign by the database's default rules (9):
- BACH2 (BACH transcriptional regulator 2): ExTRI2; PMID 20813153
- CYP7A1 (cytochrome P450 family 7 subfamily A member 1): ExTRI2; PMID 32371093
- CYP8B1 (cytochrome P450 family 8 subfamily B member 1): ExTRI2; PMID 32371093
- GSS (glutathione synthetase): ExTRI2; PMID 32371093
- HBG1 (hemoglobin subunit gamma 1): ExTRI2; PMID 9195958
- ICAM1 (intercellular adhesion molecule 1): ExTRI2; PMID 26176793
- MAT1A (methionine adenosyltransferase 1A): ExTRI2; PMID 32371093
- NFE2 (nuclear factor, erythroid 2): ExTRI2; PMID 9195958
- NOS2 (nitric oxide synthase 2): ExTRI2; PMID 17928287
